Pathway figure: Biosynthetic pathway of hyaluronic acid in Bacillus subtilis
Paper: Regulation of hyaluronic acid molecular weight and titer by temperature in engineered Bacillus subtilis. Yingying Li, et al. 3 Biotech. 2019 Jun;9(6):225. PMC6529495, Fig. 1
Candidate Homo sapiens genes, from OCR of the figure and alias matching: NPR2

Caption: Biosynthetic pathway of hyaluronic acid in Bacillus subtilis. The six extracellular proteases in the dotted box exist in B. subtilis 168 but not in WB600. Important genes are: hasA (coding for hyaluronan synthase), hasB (tuaD, coding for UDP-glucose 6-dehygrogenase), and hasC (gtaB, coding for glucose-1-P uridyltransferase)
